MCL1
Organism: Homo sapiens
Protein name: Induced myeloid leukemia cell differentiation protein Mcl-1

Ligands in cell-cell communication lists:
GZMB (Granzyme B): listed by NicheNet v2